NME2 (Homo sapiens): relations recorded in Comparative Toxicogenomics Database
Pathway Commons computed the links between genes from records about chemicals. Many just mean that two genes share a chemical or a treatment in the cited papers.

NME2 has its state changed by AQP7 [PMID 11972053, 32406909]; AQP9 [PMID 11972053, 19341753, 32406909]; AS3MT [PMID 28537708, 32406909]; CTSL [PMID 23968587, 32406909]; FLOT1 [PMID 22669515, 25895662]; FLOT2 [PMID 22669515, 25895662]; GSTO1 [PMID 16930657, 32406909]; OGA; PNP [PMID 12928150, 19248796, 32406909]; SLCO1B1 [PMID 16479312, 32406909].
NME2 is affected by (+)-catechin [PMID 24763279]; 2,4,6-tribromophenol [PMID 31675489]; 3,3',5,5'-tetrabromobisphenol A [PMID 31675489]; 4,4'-sulfonyldiphenol [PMID 34186270]; 4-hydroxynon-2-enal [PMID 12419474]; 5-aza-2'-deoxycytidine [PMID 17630775]; 9-cis-retinoic acid [PMID 28886987]; Arsenic [PMID 19818359]; Bisphenol B [PMID 34186270]; Copper [PMID 24690739]; Cuprizon [PMID 34122009]; N(alpha)-methyl-L-tryptophan [PMID 31054353]; all-trans-retinoic acid [PMID 28886987, 30806631]; arsenite(3-) [PMID 32406909]; benzo[a]pyrene [PMID 27901495, 33278487]; bisphenol A [PMID 31675489, 34186270, 35999755]; bisphenol F [PMID 34186270]; caffeine [PMID 35688186]; calcitriol [PMID 15951637, 16847355]; cannabidiol [PMID 34122009]; capsaicin [PMID 21310942]; chloropicrin [PMID 26352163]; cocaine [PMID 19393250]; decabromodiphenyl ether [PMID 31675489]; diethylstilbestrol [PMID 15766595].
NME2 is affected by disodium selenite [PMID 16705456]; disulfiram [PMID 24690739]; doxorubicin [PMID 29803840]; enzyme inhibitor [PMID 23301498]; fentin chloride [PMID 30806631]; iron dichloride [PMID 35984750]; ivermectin [PMID 32959892]; methylmercury chloride [PMID 34089799]; mifepristone [PMID 15674352]; ochratoxin A [PMID 26861962]; progesterone [PMID 15674352]; pyrimidifen [PMID 33512557]; quinoline [PMID 18645022]; rotenone [PMID 33512557]; silicon dioxide [PMID 25895662]; sodium arsenite [PMID 20050688, 34032870]; sodium dodecyl sulfate [PMID 21469165]; tebufenpyrad [PMID 33512557]; tert-butyl hydroperoxide [PMID 12419474]; testosterone [PMID 33359661]; tributylstannane [PMID 30806631]; triphenyltin analog [PMID 31634547].
NME2 is in a complex with G3BP1; MYC.